MDFIC: pathway-derived functional interactions
Reactome functional interaction network. Organism: Homo sapiens.

- MDFIC is functionally linked, without direction, to [same complex, shared input] CTNNB1.
- MDFIC is functionally linked, without direction, to [same complex] MYF5.